MNXR183967: reaction in the MetaNetX namespace

Reaction: cis-caffeic acid (MNXM1370995) = (E)-caffeate (MNXM1370997) + hn (MNXM162292)
Not balanced or not checked.
Compounds:
- cis-caffeic acid (MNXM1370995; chebi:17395), C9H8O4, charge 0, SMILES O=C(O)/C=C\C1=CC(O)=C(O)C=C1
- (E)-caffeate (MNXM1370997; chebi:57770), C9H7O4, charge -1, SMILES O=C([O-])/C=C/C1=CC(O)=C(O)C=C1
- hn (MNXM162292; keggC:C00205)

The same reaction in each source database:
- ModelSEED rxn41305: Caffeate + hn = (2Z)-3-(3,4-dihydroxyphenyl)prop-2-enoic acid
